receptor
Organism: Homo sapiens
Source: ICELLNET, functional category of intercellular communication

Members (442):
ACKR1, ACKR2, ACKR3, ACKR4, ACVR1, ACVR1B, ACVR1C, ACVR2A, ACVR2B, ACVRL1, ADCYAP1R1, ADGRA2, ADGRB1, ADGRB2, ADGRB3, ADGRE5, ADGRG1, ADGRG6, ADGRL1, ADGRL2, ADGRL3, AGTR1, AGTR2, ALK, AMHR2, APLNR, AR, AVPR1A, AVPR1B, AVPR2, AXL, BCAM, BMPR1A, BMPR1B, BMPR2, BRS3, C3AR1, C5AR1, C5AR2, CADM4, CALCR, CALCRL, CCKBR, CCR1, CCR10, CCR2, CCR3, CCR4, CCR5, CCR6
CCR7, CCR8, CCR9, CCRL2, CD160, CD177, CD2, CD200R1, CD209, CD22, CD226, CD244, CD248, CD27, CD28, CD320, CD33, CD36, CD38, CD4, CD40, CD44, CD46, CD47, CD5, CD55, CD63, CD69, CD72, CD74, CD80, CD84, CD8A, CD93, CD96, CDH2, CEACAM1, CEACAM5, CEACAM6, CELSR2, CELSR3, CHL1, CLEC14A, CMKLR1, CMKLR2, CNTFR, CR1, CR2, CRLF2, CSF1R
CSF2RA, CSF2RB, CSF3R, CSPG4, CTLA4, CX3CR1, CXADR, CXCR1, CXCR2, CXCR3, CXCR4, CXCR5, CXCR6, DCBLD2, DCC, DDR1, DDR2, DIP2A, DSCAM, DSG3, DSG4, EDA2R, EDAR, EDNRA, EDNRB, EGFR, ENO1, EPHA1, EPHA2, EPHA3, EPHA4, EPHA5, EPHA7, EPHA8, EPHB1, EPHB2, EPHB3, EPHB4, EPHB6, EPOR, ERBB2, ERBB3, ERBB4, FAS, FCGR2B, FCGR3B, FGFR1, FGFR2, FGFR3, FGFR4
FGFRL1, FLT1, FLT3, FLT4, FPR1, FPR2, FPR3, FZD1, FZD10, FZD2, FZD3, FZD4, FZD5, FZD6, FZD7, FZD8, FZD9, GALR2, GALR3, GFRA1, GFRA2, GFRA3, GFRA4, GFRAL, GHR, GPR37, GPR37L1, GPR75, GRPR, GUCY2C, HAVCR1, HAVCR2, HCST, HRH4, ICOS, IFNAR1, IFNAR2, IFNGR1, IFNGR2, IFNLR1, IGDCC3, IGDCC4, IGF1R, IGF2R, IL10RA, IL10RB, IL11RA, IL12RB1, IL12RB2, IL13RA1
IL13RA2, IL15RA, IL17RA, IL17RB, IL17RC, IL17RE, IL18R1, IL18RAP, IL1R1, IL1R2, IL1RAP, IL1RAPL1, IL1RAPL2, IL1RL1, IL1RL2, IL20RA, IL20RB, IL21R, IL22RA1, IL22RA2, IL23R, IL27RA, IL2RA, IL2RB, IL2RG, IL31RA, IL3RA, IL4R, IL5RA, IL6R, IL6ST, IL7R, IL9R, INSR, ISLR2, ITGA1, ITGA10, ITGA11, ITGA2, ITGA2B, ITGA3, ITGA4, ITGA5, ITGA6, ITGA7, ITGA8, ITGA9, ITGAD, ITGAE, ITGAL
ITGAM, ITGAV, ITGAX, ITGB1, ITGB2, ITGB3, ITGB5, ITGB6, ITGB7, KDR, KIR2DL1, KIR2DL2, KIR2DL3, KIR2DL4, KIR2DL5A, KIR2DL5B, KIR2DS1, KIR2DS2, KIR2DS4, KIR3DL1, KIR3DL2, KIR3DL3, KIR3DS1, KISS1R, KIT, KLRB1, KLRC1, KLRC2, KLRD1, KLRF1, KLRF2, KLRG1, KLRK1, KREMEN1, LAG3, LAIR1, LDLR, LEPR, LGALS1, LGR4, LGR5, LGR6, LIFR, LILRA4, LILRB1, LILRB2, LILRB4, LMBR1L, LRP1, LRP2
LRP4, LRP5, LRP6, LRP8, LSR, LTBR, LTK, LY9, MCAM, MERTK, MET, MFRP, MPL, MPZL1, MRGPRX2, MST1R, MUC1, NCR2, NCR3, NECTIN1, NEO1, NGFR, NMBR, NOTCH1, NOTCH2, NOTCH3, NOTCH4, NRCAM, NRP1, NRP2, NRXN1, NTRK1, OLR1, OSMR, OXTR, PDCD1, PDGFRA, PDGFRB, PDPN, PIGR, PILRA, PITPNM3, PLAUR, PLGRKT, PLXDC2, PLXNA1, PLXNA2, PLXNA3, PLXNA4, PLXNB1
PLXNB2, PLXNB3, PLXNC1, PLXND1, PRLR, PRTG, PTCH1, PTCH2, PTH1R, PTH2R, PTPRC, PTPRD, PTPRF, PTPRJ, PTPRK, PTPRM, PTPRS, PTPRT, PTPRU, PTPRZ1, PVR, PVRIG, RAMP1, RAMP2, RAMP3, RECK, RET, ROBO1, ROBO2, ROBO4, ROR1, ROR2, SCARB1, SCD5, SCTR, SDC1, SDC2, SELL, SELP, SIGIRR, SIGLEC10, SIGLEC5, SIRPA, SIRPG, SLAMF1, SLAMF6, SMOC2, SPN, STX1A, STX3
STX4, TEK, TGFBR1, TGFBR2, TGFBR3, TIE1, TIGIT, TLR2, TLR4, TLR5, TLR6, TLR8, TMIGD2, TNFRSF10A, TNFRSF10B, TNFRSF10C, TNFRSF10D, TNFRSF11A, TNFRSF11B, TNFRSF12A, TNFRSF13B, TNFRSF13C, TNFRSF14, TNFRSF17, TNFRSF18, TNFRSF1A, TNFRSF1B, TNFRSF21, TNFRSF25, TNFRSF4, TNFRSF6B, TNFRSF8, TNFRSF9, TYRO3, UNC5C, VASN, VIPR1, VIPR2, VLDLR, VSIR, WIF1, XCR1